Organism: Homo sapiens
Source: HGNC, mainclass

Members (16):
- DNAH11, DNAH17, DNAH5, DNAH8, DNAH9, DNAI1, DNAI2, DNAL1, DNAL4, DYNLL1, DYNLL2, DYNLRB1, DYNLRB2, DYNLT1, DYNLT2, NME8

Category: Dyneins, axonemal outer arm complex subunits